CMP-3-deoxy-D-manno-octulosonate biosynthesis in Hahella chejuensis (strain KCTC 2396)

Class: Nucleotide-sugar biosynthesis

Sub-pathway: CMP-3-deoxy-D-manno-octulosonate from 3-deoxy-D-manno-octulosonate and CTP
Step 1 of 1: 3-deoxy-manno-octulosonate cytidylyltransferase, gene kdsB (HCH_02706), UniProt Q2SIN2, EC 2.7.7.38
  3-deoxy-alpha-D-manno-oct-2-ulosonate + CTP = CMP-3-deoxy-beta-D-manno-octulosonate + diphosphate [RHEA:23448]
  Location: Cytoplasm
  Function: Activates KDO (a required 8-carbon sugar) for incorporation into bacterial lipopolysaccharide in Gram-negative bacteria.
  Evidence for the pathway: by sequence model
